Organism: Homo sapiens

Ligands in cell-cell communication lists:
1. [this receptor] (Gap junction alpha-3 protein): listed by CellChatDB v2, CellPhoneDB v5, NeuronChatDB; GAP signalling; cell-cell contact; Adhesion by GAP junction; gap-gap; Gap junction protein; PMID 32532966, 15094344
2. Calcium: listed by MEBOCOST; metabolite channel
3. Octanol: listed by MetaLinksDB; metabolite inhibition

Receptor: GJA3
Protein name: Gap junction alpha-3 protein